Organism: Homo sapiens

Complexes listed under this subunit:
[this subunit] x2, PELI1 x2 [PDB; PDB:9if9]
[this subunit] x2, TOPBP1 x4 [PDB; PDB:3ueo]
[this subunit] x2 [PDB; PDB:2ado, PDB:3uot, PDB:3un0, PDB:3k05, PDB:3unm, PDB:3umz, PDB:3unn, PDB:2etx]

Subunit: MDC1